Pathway: glycolysis
Organism: Pyrococcus horikoshii (strain ATCC 700860 / DSM 12428 / JCM 9974 / NBRC 100139 / OT-3)

Class: Carbohydrate degradation

Member: ADP-dependent glucose/glucosamine kinase, gene glkA (PH0589), UniProt O58328, EC 2.7.1.-, 2.7.1.147
  D-glucose + ADP = D-glucose 6-phosphate + AMP + H(+) [RHEA:11460] PMID:29784881
  D-glucosamine + ADP = D-glucosamine 6-phosphate + AMP + H(+) [RHEA:62084]
  Cofactors: Mg(2+)
  Regulation: Inhibited by 8-bromoadenosine phosphate (8-Br-AMP).
  Location: Cytoplasm
  Function: Catalyzes the ADP-dependent phosphorylation of D-glucose to D-glucose 6-phosphate and glucosamine to glucosamine 6-phosphate.
  Evidence for the pathway: by sequence model
Member: ADP-specific phosphofructokinase, gene pfkC (PH1645), UniProt O59355, EC 2.7.1.146
  beta-D-fructose 6-phosphate + ADP = beta-D-fructose 1,6-bisphosphate + AMP + H(+) [RHEA:20105]
  Cofactors: Mg(2+)
  Location: Cytoplasm
  Function: Catalyzes the phosphorylation of fructose 6-phosphate to fructose 1,6-bisphosphate using ADP as the phosphate donor.
  Evidence for the pathway: by sequence model

Sub-pathway: D-glyceraldehyde 3-phosphate and glycerone phosphate from D-glucose
Step 2 of 4: Glucose-6-phosphate isomerase, gene pgiA (PH1956), UniProt O59618, EC 5.3.1.9
  alpha-D-glucose 6-phosphate = beta-D-fructose 6-phosphate [RHEA:11816]
  Cofactors: Fe cation
  Location: Cytoplasm

Sub-pathway: D-glyceraldehyde 3-phosphate from glycerone phosphate
Step 1 of 1: Triosephosphate isomerase, gene tpiA (PH1884), UniProt O59536, EC 5.3.1.1
  D-glyceraldehyde 3-phosphate = dihydroxyacetone phosphate [RHEA:18585]
  Location: Cytoplasm
  Function: Involved in the gluconeogenesis. Catalyzes stereospecifically the conversion of dihydroxyacetone phosphate (DHAP) to D-glyceraldehyde-3-phosphate (G3P).
  Evidence for the pathway: by sequence model

Sub-pathway: pyruvate from D-glyceraldehyde 3-phosphate
Step 1 of 5: Glyceraldehyde-3-phosphate dehydrogenase, gene gap (PH1830), UniProt O59494, EC 1.2.1.59
  D-glyceraldehyde 3-phosphate + phosphate + NADP(+) = (2R)-3-phospho-glyceroyl phosphate + NADPH + H(+) [RHEA:10296]
  D-glyceraldehyde 3-phosphate + phosphate + NAD(+) = (2R)-3-phospho-glyceroyl phosphate + NADH + H(+) [RHEA:10300]
  Location: Cytoplasm
Step 2 of 5: Phosphoglycerate kinase, gene pgk (PH1218), UniProt O58965, EC 2.7.2.3
  (2R)-3-phosphoglycerate + ATP = (2R)-3-phospho-glyceroyl phosphate + ADP [RHEA:14801]
  Location: Cytoplasm
Step 3 of 5: 2,3-bisphosphoglycerate-independent phosphoglycerate mutase, gene apgM (PH0037), UniProt O57742, EC 5.4.2.12
  (2R)-2-phosphoglycerate = (2R)-3-phosphoglycerate [RHEA:15901]
  Function: Catalyzes the interconversion of 2-phosphoglycerate and 3-phosphoglycerate.
Step 4 of 5: Enolase, gene eno (PH1942), UniProt O59605, EC 4.2.1.11
  (2R)-2-phosphoglycerate = phosphoenolpyruvate + H2O [RHEA:10164]
  Cofactors: Mg(2+)
  Location: Cytoplasm. Secreted. Cell surface
  Evidence for the pathway: by sequence model
